Ortholog: C-C chemokine receptor-like 2
KEGG ortholog K08373
Symbol: CCRL2

Functional classification:
KEGG Orthology (KO) > Brite Hierarchies > Protein families: signaling and cellular processes > G protein-coupled receptors
KEGG Orthology (KO) > Brite Hierarchies > Protein families: signaling and cellular processes > Cytokine receptors
G protein-coupled receptors > Rhodopsin family > Chemokine > CC Chemokine
Cytokine receptors > Chemokine receptors > CC Chemokine

Genes in model organisms:
Homo sapiens (human): CCRL2
Mus musculus (house mouse): Ccrl2
Rattus norvegicus (rat): Ccrl2

References:
Fan P et al. Cloning and characterization of a novel human chemokine receptor. Biochem Biophys Res Commun 243:264-8 (1998) PMID:9473515
